Relations of Homo sapiens MIS12 in Comparative Toxicogenomics Database, through Pathway Commons
Pathway Commons computed the links between genes from records about chemicals. Many just mean that two genes share a chemical or a treatment in the cited papers.

MIS12 has its expression controlled by INS [PMID 28628672].
MIS12 has its state changed by OGA.
MIS12 is affected by 2,3,7,8-tetrachlorodibenzodioxine [PMID 22298810, 22574217]; 3-isobutyl-1-methyl-7H-xanthine [PMID 28628672]; CH-223191 [PMID 28655636]; N(alpha)-methyl-L-tryptophan [PMID 31054353]; Resveratrol [PMID 23557933]; Selenium [PMID 19244175]; Vitamin E [PMID 19244175]; Zinc deficiency [PMID 18593933, 22171008]; atrazine [PMID 22378314]; benzo[a]pyrene diol epoxide I [PMID 19150397]; bisphenol A [PMID 28628672]; cadmium dichloride [PMID 26472689]; cannabidiol [PMID 27918106]; cobalt dichloride [PMID 19376846]; cyclosporin A [PMID 19770486, 20106945, 27989131]; dexamethasone [PMID 28628672]; dicrotophos [PMID 28302478]; enzyme inhibitor [PMID 23301498]; hydralazine [PMID 17183730]; indometacin [PMID 28628672]; tunicamycin [PMID 22378314, 29453283]; valproic acid [PMID 17183730, 28001369].